Prenylcysteine oxidase 1 (gene PCYOX1, UniProt Q9UHG3, HMDBP08283, locus 2p13.3); also called Prenylcysteine lyase

Organism: Homo sapiens
EC: 1.8.3.5
Location: Lysosome
General function: Involved in oxidoreductase activity
Specific function: Involved in the degradation of prenylated proteins. Cleaves the thioether bond of prenyl-L-cysteines, such as farnesylcysteine and geranylgeranylcysteine.
Domains: DAO (PF01266), Prenylcys_lyase (PF07156)

Reactions
An S-prenyl-L-cysteine + Oxygen + Water = a prenal + L-Cysteine + Hydrogen peroxide (experimental data)
reaction R09562 (experimental data)

Pathways
Terpenoid backbone biosynthesis (map00900)

Associated metabolites
FAD; L-Cysteine; Oxygen; Water; Hydrogen peroxide; Farnesylcysteine; 2-trans,6-trans-Farnesal

Gene Ontology
Biological process: prenylated protein catabolic process; prenylcysteine catabolic process; prenylcysteine metabolic process
Cellular component: very-low-density lipoprotein particle; plasma membrane; lysosome
Function: catalytic activity; oxidoreductase activity, acting on a sulfur group of donors, oxygen as acceptor; oxidoreductase activity, acting on a sulfur group of donors; oxidoreductase activity
Molecular function: chloride-transporting ATPase activity; prenylcysteine oxidase activity
Process: prenylcysteine catabolic process; prenylcysteine metabolic process; cellular amino acid derivative metabolic process; cellular amino acid and derivative metabolic process; oxidation reduction; cellular metabolic process; metabolic process

References
PMID 19159218, PMID 14702039, PMID 15489334, PMID 12975309, PMID 16335952, PMID 17370265, PMID 10048485, PMID 10585463